SH2D4B (Homo sapiens): relations recorded in Comparative Toxicogenomics Database

SH2D4B is affected by 17beta-estradiol [PMID 31614463]; Aflatoxin B2 alpha [PMID 30157460]; N(alpha)-methyl-L-tryptophan [PMID 31054353]; Resveratrol [PMID 23557933]; aflatoxin B1 [PMID 30157460]; aldehyde [PMID 25014914]; benzo[a]pyrene [PMID 27901495]; butanal [PMID 26079696]; pentanal [PMID 26079696].